Midazolam
Rattus norvegicus, Comparative Toxicogenomics Database, MeSH D008874

Midazolam results in increased expression of:
- Bcl2 (PMID 17715682)

Midazolam results in decreased expression of protein:
- Syn1 (PMID 21920406)

Midazolam binds to protein:
- Tspo (PMID 7603229)

Interactions in context:
- CYP3A2 protein results in increased hydroxylation of Midazolam (PMID 11911841, 28941798)
- shikonin inhibits the reaction [CYP3A2 protein results in increased hydroxylation of Midazolam] (PMID 28941798)
- CYP3A23-3A1 protein results in increased hydroxylation of Midazolam (PMID 11911841)
- CYP3A4 protein affects the metabolism of Midazolam (PMID 15801540)
- CYP3A5 protein affects the metabolism of Midazolam (PMID 15801540)
- GABRE protein results in decreased susceptibility to Midazolam (PMID 11691872)
- [fluanisone co-treated with Fentanyl co-treated with Midazolam] inhibits the reaction [GAST protein results in increased secretion of Histamine] (PMID 10864877)
- Midazolam inhibits the reaction [TRH protein modified form binds to TRHR protein] (PMID 2845442)
- [Ketamine co-treated with Midazolam co-treated with Valproic Acid] inhibits the reaction [[Sarin co-treated with [Atropine co-treated with trimethylene-bis(4-hydroxyiminomethylpyridinium)]] results in increased expression of TSPO protein] (PMID 33823148)

Effects on cell and tissue processes:
- Midazolam inhibits the reaction [Soman results in decreased acetylcholine catabolic process], in Cerebrospinal Fluid (PMID 27329284)
- Midazolam inhibits the reaction [Soman results in increased acetylcholine secretion], in Cerebrospinal Fluid (PMID 27329284)
- [Ketamine co-treated with Midazolam co-treated with Valproic Acid] inhibits the reaction [[Sarin co-treated with [Atropine co-treated with trimethylene-bis(4-hydroxyiminomethylpyridinium)]] results in increased microglial cell proliferation], in Piriform Cortex (PMID 33823148)
- [Ketamine co-treated with Midazolam co-treated with Valproic Acid] inhibits the reaction [[Sarin co-treated with [Atropine co-treated with trimethylene-bis(4-hydroxyiminomethylpyridinium)]] results in increased microglial cell proliferation], in Frontal Lobe (PMID 33823148)
- [Ketamine co-treated with Midazolam co-treated with Valproic Acid] inhibits the reaction [[Sarin co-treated with [Atropine co-treated with trimethylene-bis(4-hydroxyiminomethylpyridinium)]] results in increased microglial cell proliferation], in Thalamus (PMID 33823148)
- [Ketamine co-treated with Midazolam co-treated with Valproic Acid] inhibits the reaction [[Sarin co-treated with [Atropine co-treated with trimethylene-bis(4-hydroxyiminomethylpyridinium)]] results in increased microglial cell proliferation], in CA1 Region, Hippocampal (PMID 33823148)
- [Ketamine co-treated with Midazolam co-treated with Valproic Acid] inhibits the reaction [[Sarin co-treated with [Atropine co-treated with trimethylene-bis(4-hydroxyiminomethylpyridinium)]] results in increased microglial cell proliferation], in CA3 Region, Hippocampal (PMID 33823148)
- [Ketamine co-treated with Midazolam co-treated with Valproic Acid] inhibits the reaction [[Sarin co-treated with [Atropine co-treated with trimethylene-bis(4-hydroxyiminomethylpyridinium)]] results in decreased microtubule cytoskeleton organization], in Frontal Lobe (PMID 33823148)
- [Ketamine co-treated with Midazolam co-treated with Valproic Acid] inhibits the reaction [[Sarin co-treated with [Atropine co-treated with trimethylene-bis(4-hydroxyiminomethylpyridinium)]] results in decreased microtubule cytoskeleton organization], in Piriform Cortex (PMID 33823148)
- [Ketamine co-treated with Midazolam co-treated with Valproic Acid] inhibits the reaction [[Sarin co-treated with [Atropine co-treated with trimethylene-bis(4-hydroxyiminomethylpyridinium)]] results in decreased microtubule cytoskeleton organization], in Thalamus (PMID 33823148)
- [Ketamine co-treated with Midazolam co-treated with Valproic Acid] inhibits the reaction [[Sarin co-treated with [Atropine co-treated with trimethylene-bis(4-hydroxyiminomethylpyridinium)]] results in decreased microtubule cytoskeleton organization], in CA1 Region, Hippocampal (PMID 33823148)
- [Ketamine co-treated with Midazolam co-treated with Valproic Acid] inhibits the reaction [[Sarin co-treated with [Atropine co-treated with trimethylene-bis(4-hydroxyiminomethylpyridinium)]] results in decreased microtubule cytoskeleton organization], in CA3 Region, Hippocampal (PMID 33823148)
- Midazolam inhibits the reaction [[Sarin co-treated with [Atropine co-treated with trimethylene-bis(4-hydroxyiminomethylpyridinium)]] results in decreased microtubule cytoskeleton organization], in Frontal Lobe (PMID 33823148)
- Midazolam inhibits the reaction [[Sarin co-treated with [Atropine co-treated with trimethylene-bis(4-hydroxyiminomethylpyridinium)]] results in decreased microtubule cytoskeleton organization], in Piriform Cortex (PMID 33823148)
- Midazolam inhibits the reaction [[Sarin co-treated with [Atropine co-treated with trimethylene-bis(4-hydroxyiminomethylpyridinium)]] results in decreased microtubule cytoskeleton organization], in Thalamus (PMID 33823148)
- Midazolam inhibits the reaction [[Sarin co-treated with [Atropine co-treated with trimethylene-bis(4-hydroxyiminomethylpyridinium)]] results in decreased microtubule cytoskeleton organization], in CA1 Region, Hippocampal (PMID 33823148)
- Midazolam inhibits the reaction [[Sarin co-treated with [Atropine co-treated with trimethylene-bis(4-hydroxyiminomethylpyridinium)]] results in decreased microtubule cytoskeleton organization], in CA3 Region, Hippocampal (PMID 33823148)
- [Ketamine co-treated with Midazolam co-treated with Valproic Acid] inhibits the reaction [[Sarin co-treated with [Atropine co-treated with trimethylene-bis(4-hydroxyiminomethylpyridinium)]] results in increased positive regulation of astrocyte activation], in Frontal Lobe (PMID 33823148)
- [Ketamine co-treated with Midazolam co-treated with Valproic Acid] inhibits the reaction [[Sarin co-treated with [Atropine co-treated with trimethylene-bis(4-hydroxyiminomethylpyridinium)]] results in increased positive regulation of astrocyte activation], in Piriform Cortex (PMID 33823148)
- [Ketamine co-treated with Midazolam co-treated with Valproic Acid] inhibits the reaction [[Sarin co-treated with [Atropine co-treated with trimethylene-bis(4-hydroxyiminomethylpyridinium)]] results in increased positive regulation of astrocyte activation], in Thalamus (PMID 33823148)
- [Ketamine co-treated with Midazolam co-treated with Valproic Acid] inhibits the reaction [[Sarin co-treated with [Atropine co-treated with trimethylene-bis(4-hydroxyiminomethylpyridinium)]] results in increased positive regulation of astrocyte activation], in CA1 Region, Hippocampal (PMID 33823148)
- [Ketamine co-treated with Midazolam co-treated with Valproic Acid] inhibits the reaction [[Sarin co-treated with [Atropine co-treated with trimethylene-bis(4-hydroxyiminomethylpyridinium)]] results in increased positive regulation of astrocyte activation], in CA3 Region, Hippocampal (PMID 33823148)
- [Midazolam co-treated with Ketamine] inhibits the reaction [Sarin results in increased positive regulation of necrotic cell death], in Hippocampus, Neurons (PMID 30172622)
- [Ketamine co-treated with Midazolam co-treated with Valproic Acid] inhibits the reaction [[Sarin co-treated with [Atropine co-treated with trimethylene-bis(4-hydroxyiminomethylpyridinium)]] results in increased positive regulation of neuron death], in Frontal Lobe (PMID 33823148)
- [Ketamine co-treated with Midazolam co-treated with Valproic Acid] inhibits the reaction [[Sarin co-treated with [Atropine co-treated with trimethylene-bis(4-hydroxyiminomethylpyridinium)]] results in increased positive regulation of neuron death], in Piriform Cortex (PMID 33823148)
- [Ketamine co-treated with Midazolam co-treated with Valproic Acid] inhibits the reaction [[Sarin co-treated with [Atropine co-treated with trimethylene-bis(4-hydroxyiminomethylpyridinium)]] results in increased positive regulation of neuron death], in Thalamus (PMID 33823148)
- [Ketamine co-treated with Midazolam co-treated with Valproic Acid] inhibits the reaction [[Sarin co-treated with [Atropine co-treated with trimethylene-bis(4-hydroxyiminomethylpyridinium)]] results in increased positive regulation of neuron death], in CA1 Region, Hippocampal (PMID 33823148)
- [Ketamine co-treated with Midazolam co-treated with Valproic Acid] inhibits the reaction [[Sarin co-treated with [Atropine co-treated with trimethylene-bis(4-hydroxyiminomethylpyridinium)]] results in increased positive regulation of neuron death], in CA3 Region, Hippocampal (PMID 33823148)
- Midazolam inhibits the reaction [[Sarin co-treated with [Atropine co-treated with trimethylene-bis(4-hydroxyiminomethylpyridinium)]] results in increased positive regulation of neuron death], in Frontal Lobe (PMID 33823148)
- Midazolam inhibits the reaction [[Sarin co-treated with [Atropine co-treated with trimethylene-bis(4-hydroxyiminomethylpyridinium)]] results in increased positive regulation of neuron death], in Piriform Cortex (PMID 33823148)
- Midazolam inhibits the reaction [[Sarin co-treated with [Atropine co-treated with trimethylene-bis(4-hydroxyiminomethylpyridinium)]] results in increased positive regulation of neuron death], in Thalamus (PMID 33823148)
- Midazolam inhibits the reaction [[Sarin co-treated with [Atropine co-treated with trimethylene-bis(4-hydroxyiminomethylpyridinium)]] results in increased positive regulation of neuron death], in CA1 Region, Hippocampal (PMID 33823148)
- Midazolam inhibits the reaction [[Sarin co-treated with [Atropine co-treated with trimethylene-bis(4-hydroxyiminomethylpyridinium)]] results in increased positive regulation of neuron death], in CA3 Region, Hippocampal (PMID 33823148)
- [Ketamine co-treated with Midazolam co-treated with Valproic Acid] inhibits the reaction [[Sarin co-treated with [Atropine co-treated with trimethylene-bis(4-hydroxyiminomethylpyridinium)]] results in increased prostaglandin production involved in inflammatory response], in Brain (PMID 33823148)
- [Ketamine co-treated with Midazolam co-treated with Valproic Acid] inhibits the reaction [[[Sarin co-treated with [Atropine co-treated with trimethylene-bis(4-hydroxyiminomethylpyridinium)]] results in increased prostaglandin production involved in inflammatory response] which results in increased abundance of Dinoprostone], in Brain (PMID 33823148)
- Midazolam inhibits the reaction [[Sarin co-treated with [Atropine co-treated with trimethylene-bis(4-hydroxyiminomethylpyridinium)]] results in increased prostaglandin production involved in inflammatory response], in Brain (PMID 33823148)
- Midazolam inhibits the reaction [[[Sarin co-treated with [Atropine co-treated with trimethylene-bis(4-hydroxyiminomethylpyridinium)]] results in increased prostaglandin production involved in inflammatory response] which results in increased abundance of Dinoprostone], in Brain (PMID 33823148)
- [Ketamine co-treated with Midazolam co-treated with Valproic Acid] inhibits the reaction [[Sarin co-treated with [Atropine co-treated with trimethylene-bis(4-hydroxyiminomethylpyridinium)]] results in decreased response to psychosocial stress] (PMID 33823148)
- Midazolam inhibits the reaction [[Sarin co-treated with [Atropine co-treated with trimethylene-bis(4-hydroxyiminomethylpyridinium)]] results in decreased response to psychosocial stress] (PMID 33823148)
- [Dexamethasone results in increased xenobiotic metabolic process] which results in increased hydroxylation of Midazolam, in Intestines, Epithelial Cells, Microsomes (PMID 11091129)
- [Dexamethasone results in increased xenobiotic metabolic process] which results in increased hydroxylation of Midazolam, in Microsomes, Liver (PMID 11091129)
- [Glycerol results in decreased xenobiotic metabolic process] which results in decreased hydroxylation of Midazolam, in Microsomes, Liver (PMID 11091129)
- [Ketoconazole results in decreased xenobiotic metabolic process] which results in decreased hydroxylation of Midazolam, in Intestines, Epithelial Cells, Microsomes (PMID 11091129)
- [Ketoconazole results in decreased xenobiotic metabolic process] which results in decreased hydroxylation of Midazolam, in Microsomes, Liver (PMID 11091129)
- [mHA11 affects xenobiotic metabolic process] which results in decreased metabolism of Midazolam, in Microsomes, Liver (PMID 31145889)
- [[mHA11 affects xenobiotic metabolic process] which results in decreased metabolism of Midazolam] which results in decreased abundance of 1-hydroxymethylmidazolam, in Microsomes, Liver (PMID 31145889)
- [Troleandomycin results in decreased xenobiotic metabolic process] which results in decreased hydroxylation of Midazolam, in Intestines, Epithelial Cells, Microsomes (PMID 11091129)
